C-Terminal [mycofactocin precursor peptide]-glycine
KEGG compound C22407

Properties:
* Formula: C2H4NO2R

Reactions:
* C-Terminal [mycofactocin precursor peptide]-glycyl-3-amino-5-[(4-hydroxyphenyl)methyl]-4,4-dimethylpyrrolidin-2-one + H2O <=> C-Terminal [mycofactocin precursor peptide]-glycine + 3-Amino-5-[(4-hydroxyphenyl)methyl]-4,4-dimethylpyrrolidin-2-one (R12801, EC 3.4.14.14)

Comment:
* Generic compound in reaction hierarchy
* R = MftA

Cross-references:
* PubChem: 497619767
